probable outer membrane protein precursor (PA3404); also called opmM

Organism: Pseudomonas aeruginosa PAO1
Location: Outer Membrane
General function: protein transport, transport
Specific function: transporter activity

Gene Ontology
Component: outer membrane
Function: transporter activity
Process: protein transport; transport